MNXR149847: prephytoene diphosphate:geranylgeranyl-diphosphate geranylgeranyltransferase

Reaction: diphosphate (MNXM11) + all-trans-phytoene (MNXM1370263) = (1R,2R,3R)-prephytoene diphosphate (MNXM1363927)
Mass and charge balanced.
Compounds:
- diphosphate (MNXM11; chebi:33019), HO7P2, charge -3, SMILES [H]OP(=O)([O-])OP(=O)([O-])[O-]
- all-trans-phytoene (MNXM1370263; chebi:8191), C40H64, charge 0, SMILES CC(C)=CCC/C(C)=C/CC/C(C)=C/CC/C(C)=C/C=C/C=C(\C)CC/C=C(\C)CC/C=C(\C)CCC=C(C)C
- (1R,2R,3R)-prephytoene diphosphate (MNXM1363927; chebi:58011), C40H65O7P2, charge -3, SMILES CC(C)=CCC/C(C)=C/CC/C(C)=C/CC/C(C)=C/[C@@H]1[C@@H](COP(=O)([O-])OP(=O)([O-])[O-])[C@]1(C)CC/C=C(\C)CC/C=C(\C)CCC=C(C)C
EC numbers: 2.5.1.32 (15-cis-phytoene synthase)

The same reaction in each source database:
- KEGG R07270 (prephytoene diphosphate:geranylgeranyl-diphosphate geranylgeranyltransferase): Prephytoene diphosphate <=> all-trans-Phytoene + Diphosphate
- VMH PPHTDK: Prephytoene diphosphate => Diphosphate + Phytoene
